MNXR101860: N-acetylornithine deacetylase

Reaction: N-acetyl-L-glutamate 5-semialdehyde (MNXM1062) + H2O (WATER) = L-glutamate 5-semialdehyde (MNXM1093051) + acetate (MNXM26)
Mass and charge balanced.
Compounds:
- N-acetyl-L-glutamate 5-semialdehyde (MNXM1062; chebi:29123), C7H10NO4, charge -1, SMILES CC(=O)N[C@@H](CCC=O)C(=O)[O-]
- H2O (WATER; mnx:WATER), H2O, charge 0, SMILES [H]O[H]
- L-glutamate 5-semialdehyde (MNXM1093051; chebi:58066), C5H9NO3, charge 0, SMILES [NH3+][C@@H](CCC=O)C(=O)[O-]
- acetate (MNXM26; chebi:30089), C2H3O2, charge -1, SMILES CC(=O)[O-]

The same reaction in each source database:
- BiGG NACODA (N-acetylornithine deacetylase): Acetate + L-Glutamate 5-semialdehyde = N-Acetyl-L-glutamate 5-semialdehyde + H2O H2O
- Rhea 30503: N-acetyl-L-glutamate 5-semialdehyde + H2O = L-glutamate 5-semialdehyde + acetate
- ModelSEED rxn08968 (N-acetylornithine deacetylase; NACODA): H2O + 2-Acetamido-5-oxopentanoate = Acetate + L-Glutamate5-semialdehyde
